LDL clearance

Organism: Homo sapiens
Source: Reactome R-HSA-8964038; GO: low-density lipoprotein particle clearance (GO:0034383)

LDL (low-density lipoproteins) are complexes of a single molecule of apoprotein B-100 (apoB-100) non-covalently associated with triacylglycerol, free cholesterol, cholesterol esters, and phospholipids.Clearance of LDL from the blood involves binding to LDL receptors associated with coated pits at the cell surface, forming complexes that are internalized and passed via clathrin-coated vesicles to endosomes, where they dissociate. The LDL particles move into lysosomes and are degraded while the LDL receptors are returned to the cell surface. This process occurs in most cell types but is especially prominent in hepatocytes. It plays a major role in returning cholesterol from peripheral tissues to the liver (Hobbs et al. 1990).
PMID: 2088165

Part of: Plasma lipoprotein clearance

Steps, following the curated links (steps without a link are placed after those that make their inputs), forming a cycle whose starting point here is arbitrary:

Step 1. Recycling of LDLR to plasma membrane
Equation: LDLR [endosome membrane] → LDLR [plasma membrane]
LDL receptors in the endosome membrane are quickly returned to the cell surface (Goldstein et al. 1979).
PMID: 221835
Follows, from another pathway: chylomicron remnant:apoE:LDLR complex => chylomicron remnant:apoE + LDLR (in Chylomicron clearance)
Next: step 2
Leads on, in another pathway, to: chylomicron remnant:apoE complex + LDLR => chylomicron remnant:apoE:LDLR complex (in Chylomicron clearance)

Step 2. LDL + LDLR => LDL:LDLR complex
Equation: LDL [extracellular region] + LDLR [plasma membrane] → LDL:LDLR complex [plasma membrane]
Low density lipoprotein (LDL) particles associate with LDL receptors (LDLR) at the cell surface (Goldstein et al. 1979). This binding is mediated by the apoprotein B-100 component of the LDL particle, which binds LDLR with 1:1 stoichiometry (van Driel et al. 1989).
Where:
  LDL = complex of APOB(28-4563), 1500 CHEST, 690 PL, 170 TAGs, 670 CHOL
  CHEST = cholesteryl ester
  PL = phospholipid
  TAGs = triglyceride
  CHOL = cholesterol
  LDL:LDLR complex = complex of LDLR, LDL
PMID: 221835, 2722848
Next: step 3

Step 3. Internalization of LDL:LDLR complex (LDLRAP1-independent)
Equation: LDL:LDLR complex [plasma membrane] → LDL:LDLR complex [clathrin-coated endocytic vesicle membrane]
Activated by: LDLRAP1 [plasma membrane]
Low density lipoprotein (LDL) particles bound to their receptors (LDLR) in coated pits on the cell surface are taken up into clathrin-coated vesicles (Goldstein et al. 1979). In hepatocytes and lymphocytes, but not in fibroblasts, this process requires the presence of an additional protein, LDLRAP1 (ARH1). In human patients, LDLRAP1 deficiency is associated with hypercholesterolemia, emphasizing the central role of the liver in clearance of circulating LDL in vivo (Eden et al. 2002; Garuti et al. 2005; He et al. 2002; Michaely et al. 2004). In vitro, LDLRAP1 protein binds both to LDLR and to components of the clathrin coat, suggesting that it might play an essential bridging function during the movement of LDL:LDLR complexes into clathrin-coated vesicles. This role has not yet been demonstrated in vivo, however, nor is it clear what might substitute for such a bridging function in fibroblasts.
PMID: 15166224, 16179341, 12221107, 12464675, 221835
Next: step 4

Step 4. Movement of LDL:LDLR complex to early endosome
Equation: LDL:LDLR complex [clathrin-coated endocytic vesicle membrane] → LDL:LDLR complex [endosome membrane]
LDL:LDLR complexes move rapidly from clathrin-coated vesicles to endosomes (Goldstein et al. 1979).
PMID: 221835
Next: step 5

Step 5. LDLR:LDL complex => LDLR + LDL
Equation: LDL:LDLR complex [endosome membrane] → LDL [endosome lumen] + LDLR [endosome membrane]
Dissociation of the LDL:LDLR complex in the early endosome frees the LDL particle to be transferred to lysosomes for degradation while the LDL receptor is returned to the plasma membrane (Goldstein et al. 1979).
PMID: 221835
Next: step 1, step 6

Step 6. LDL translocates from endosome lumen to lysosome lumen
Equation: LDL [endosome lumen] → LDL [lysosomal lumen]
Once low-density lipoprotein (LDL) is freed from the LDLR to the endosomal lumen, it translocates to the lysosomal lumen for degradation via a receptor-mediated endocytotic mechanism (Goldstein et al. 1979).
PMID: 221835
Next: step 7

Step 7. LIPA hydrolyses sterol esters to sterols and fatty acids
Equation: H2O + LDL → LIPA-degraded LDL + 1500 fatty acid + 1500 CHOL
Compartment: lysosomal lumen
Catalyst: LIPA, sterol ester esterase activity (EC 3.1.1.13)
Lysosomal acid lipase/cholesteryl ester hydrolase (LIPA, aka lysosomal acid lipase, LAL) is structurally related to previously described enteric acid lipases and catalyses the deacylation of triacylglyceryl and cholesteryl ester core lipids of endocytosed low density lipoproteins (LDLs) (Anderson & Sando 1991, Ameis et al. 1994). LIPA is catalytically active in monomeric form. Defects in LIPA can cause Wolman disease (WOD; MIM:278000), a lysosomal lipid storage disorder where cholesteryl esters and triglycerides accumulate in most tissues of the body. WOD occurs in infancy and is nearly always fatal before the age of 1 (Anderson et al. 1994, Du et al. 1998).
Atherosclerosis is characterised by the accumulation of excess cholesterol in the artery wall. In later stages of atherosclerosis, both free cholesterol and cholesteryl ester droplets accumulate within the lysosome. As the cholesterol level increases, it inhibits the proton pumping ability of the vATPases, the pH inside the lysosome increases and renders LIPA catalytically inactive, contributing further to the progression of atherosclerosis (Dubland & Francis 2015).
Where:
  LIPA-degraded LDL = complex of 170 TAGs, APOB(28-4563), 690 PL, 670 CHOL
PMID: 25699256, 8146180, 9705237, 1718995, 8112342
Next: step 8

Step 8. NPC2 binds CHOL
Equation: NPC2 + CHOL → NPC2:CHOL
Compartment: lysosomal lumen
In macrophages, the hydrolysis of cholesteryl esters (CHESTs) is the rate-limiting step in the removal of free cholesterol (CHOL) from these cells. CHOL is transported via transport vesicles and can be used for cellular functions or removed from the cell by ABCA1 to create new HDL particles. Accumulation of CHESTs in macrophage foam cells is key to atherosclerotic plaque formation (Dubland & Francis 2015). Exit from lysosomes of CHOL derived from the hydrolysis of CHESTs in low-density lipoproteins (LDLs) requires the concerted effort of two proteins, membrane-bound Niemann-Pick C1 (NPC1) and soluble NPC2. In the first step, NPC2 binds unesterified CHOL that has been released from LDLs in the lumen of lysosomes (Liou et al. 2006).
Where:
  NPC2:CHOL = complex of NPC2, CHOL
PMID: 25699256, 17018531
Next: step 9

Step 9. NPC2 transfers CHOL to NPC1
Equation: NPC1 [lysosomal membrane] + NPC2:CHOL [lysosomal lumen] → NPC1:CHOL [lysosomal membrane] + NPC2 [lysosomal lumen]
In macrophages, the hydrolysis of cholesteryl esters (CHESTs) is the rate-limiting step in the removal of free cholesterol (CHOL) from these cells. CHOL is transported via transport vesicles and can be used for cellular functions or removed from the cell by ABCA1 to create new HDL particles. Accumulation of CHESTs in macrophage foam cells is key to atherosclerotic plaque formation (Dubland & Francis 2015).
Exit from lysosomes of CHOL derived from the hydrolysis of CHESTs in low-density lipoproteins (LDLs) requires the concerted effort of two proteins, membrane-bound Niemann-Pick C1 (NPC1) and soluble NPC2. In the second step, NPC2 transfers CHOL to the CHOL-binding pocket of the N-terminal domain of NPC1 (Infante et al. 2008). During the transfer of CHOL from NPC2 to NPC1, the orientation of CHOL is reversed, allowing insertion of its isooctyl side chain into the outer lysosomal membrane (Kwon et al. 2009).
Where:
  NPC1:CHOL = complex of CHOL, NPC1
PMID: 18772377, 25699256, 19563754
Next: step 8, step 10

Step 10. CHOL translocates from lysosome membrane to ER membrane
Equation: NPC1:CHOL [lysosomal membrane] → NPC1 [lysosomal membrane] + CHOL [endoplasmic reticulum membrane]
In macrophages, the hydrolysis of cholesteryl esters (CHESTs) is the rate-limiting step in the removal of free cholesterol (CHOL) from these cells. CHOL is transported via transport vesicles and can be used for cellular functions or removed from the cell by ABCA1 to create new HDL particles. Accumulation of CHESTs in macrophage foam cells is key to atherosclerotic plaque formation (Dubland & Francis 2015).
CHOL is positioned on the outer membrane of lysosomes and translocates to the ER membrane where it can be re-esterified for storage. The mechanism of translocation is currently unknown (Infante et al. 2008).
PMID: 18772377, 25699256
Next: step 11

Step 11. SOAT1,2 transfer acyl group to CHOL forming CHEST
Equation: CHOL [endoplasmic reticulum membrane] + acyl-CoA [cytosol] → CHEST [endoplasmic reticulum membrane] + CoA-SH [cytosol]
Catalyst: SOAT1,2 [endoplasmic reticulum membrane], cholesterol O-acyltransferase activity (EC 2.3.1.26)
Excess cellular cholesterol (CHOL) is esterified and stored as cholesteryl ester (CHEST). The conversion is catalysed by the ER membrane-residing sterol O-acyltransferases 1 and 2 (SOAT1 and SOAT 2, aka acyl-coenzyme A:cholesterol acyltransferase 1 and 2, ACAT1 and 2) (Chang et al. 1993, Oelkers et al. 1998, Lin et al. 1999). CHESTs are usually present at low levels in most cells but chronic accumulation of CHEST in macrophages causes these cells to appear foamy and is a characteristic of early stage atherosclerosis (Becker et al. 1994). The SOAT enzymes are being investigated as potential drug targets for atherosclerosis and for Alzheimer's disease (Chang et al. 2009). Alzheimer's disease is a prevalent neurodegenerative disease, characterised by a large extracellular accumulation of amyloid plaques, composed mainly of beta-amyloid peptide aggregates. Increases in free cholesterol in the membrane, which can be caused by inhibiting ACAT1, can lead to the decrease of amyloid precursor protein processing. Pharmacological inhibitors of ACAT1 are potential treatment routes for Alzheimer's disease (Puglielli et al. 2001, Chang et al. 2009, Zhu et al. 2015).
Where:
  CoA-SH = coenzyme A(4-)
  SOAT1,2 = any of SOAT1, SOAT2
PMID: 8407899, 26474739, 8049197, 10438503, 9756920, 19141679, 11584272
Next: step 12

Step 12. CHEST translocates from ER membrane to lipid particle
Equation: CHEST [endoplasmic reticulum membrane] → CHEST [lipid droplet]
Cholesterol that has been esterified by sterol O-acyltransferases at the ER membrane to cholesteryl esters (CHESTs) are stored in lipid particles present in the cytosol (Daugherty et al. 2008).
PMID: 18566308

Step 13. NCEH1 hydrolyzes cholesterol esters
Equation: CHEST [lipid droplet] + H2O [cytosol] → LCFA(-) [cytosol] + CHOL [transport vesicle membrane]
Catalyst: NCEH1 [endoplasmic reticulum membrane], sterol ester esterase activity (EC 3.1.1.13)
NCEH1 (neutral cholesterol ester hydrolase) hydrolyzes cholesterol esters to form cholesterol (CHOL) and free fatty acids (LCFA). In both humans (Igarashi et al. 2010a) and mice (Igarashi et al. 2010b, Okazaki et al. 2008, Sakai et al. 2014 ) NCEH1 associated with the endoplasmic reticulum membrane appears to play a major role in cholesterol ester hydrolysis in macrophages. Free CHOL is transported via transport vesicles and can be used for cellular functions or removed from the cell by ABCA1 to create new HDL particles.
Where:
  LCFA(-) = long-chain fatty acid anion
PMID: 19592704, 18782767, 24868095, 20947831
Leads on, in another pathway, to: ABCA1-mediated transport of intracellular cholesterol to the cell surface (in HDL assembly)

Step 14. CES3 hydrolyses CHEST to CHOL and LCFA(-)
Equation: CHEST [lipid droplet] + H2O [cytosol] → LCFA(-) [cytosol] + CHOL [transport vesicle membrane]
Catalyst: CES3 [cytosol], carboxylic ester hydrolase activity (EC 3.1.1.1)
In macrophage foam cells, the hydrolysis of cholesteryl esters (CHESTs) is the rate-limiting step in the removal of free cholesterol (CHOL) from these cells. CHOL is transported via transport vesicles and can be used for cellular functions or removed from the cell by ABCA1 to create new HDL particles. Accumulation of CHESTs in macrophage foam cells is key to atherosclerotic plaque formation and occurs as a result of an imbalance between CHOL influx and efflux pathways. The main hydrolase that hydrolyses CE in macrophages is neutral cholesterol ester hydrolase 1 (NCEH1). Carboxylesterases (CESs), usually involved in the hydrolysis of drugs, can also hydrolyse CHESTs with CES1 responsible for >70% of the total CES hydrolytic activity in macrophages, thus playing an important antiatherogenic role. CES1 knockdown studies reveal a compensatory increase in the expression of CES3, expressed at <30% of the level of CES1 in human macrophages, which restores intracellular CHEST hydrolytic activity and CHOL efflux (Zhao et al. 2012). Human CES3 isoproteins are predicted to be either secreted or retained in the cytosol (Holmes et al. 2010) but the exact location is currently unknown.
PMID: 20422440, 22700792
Leads on, in another pathway, to: ABCA1-mediated transport of intracellular cholesterol to the cell surface (in HDL assembly)

Step 15. LSR trimer binds LDL
Equation: LDL [extracellular region] + LSR trimer [plasma membrane] → LSR trimer:LDL [plasma membrane]
The human lipolysis-stimulated lipoprotein receptor (LSR, LISCH) probably plays a role in the clearance of triglyceride-rich lipoproteins from blood, allowing their subsequent uptake into cells. Its affinity is highest for those lipoproteins most susceptible to lipolysis such as chylomicrons, LDL and VLDL. Human LSR function is inferred from mouse Lsr expression, functional and gene silencing studies (Yen et al. 1999, Mesli et al. 2004, Yen et al. 2008). Lsr inactivation in mice during embryogenesis resulted in death and indicated expression of Lsr was critical for liver and embryonic development (Mesli et al. 2004). This reaction shows LSR binding LDL.
Where:
  LSR trimer = complex of 3 LSR
  LSR trimer:LDL = complex of LDL, LSR trimer
PMID: 18644789, 10224102, 15265030

Step 16. PCSK9 binds LDLR
Equation: LDLR [plasma membrane] + PCSK9 [extracellular region] → PCSK9:LDLR [plasma membrane]
PCSK9 (Proprotein convertase subtilisin/kexin type 9) binds to LDLR (Low-density lipoprotein receptor) on the cell surface. The binding site of PCSK9 has been localized to the epidermal growth factor-like repeat A (EGF-A) domain of the LDLR (Zhang et al. 2007). The complex PCSK9:LDLR is internalized via clathrin-mediated endocytosis and then routed to lysosomes via a mechanism that does not require ubiquitination and is distinct from the autophagy and proteosomal degradation pathways. In lysosomes, the affinity of the interaction between PCSK9 and LDLR dramatically increases. This promotes the final degradation of PCSK9 and LDLR without recycling. Monoclonal antibodies targeting PCSK9 have been shown to markedly reduce LDL cholesterol levels and are a novel treatment strategy for adults with hypercholesterolemia (Navarese et al. 2015).
Where:
  PCSK9:LDLR = complex of LDLR, PCSK9
PMID: 17452316, 25915661
Next: step 17

Step 17. PCSK9:LDLR bind to Clathrin
Equation: PCSK9:LDLR + Clathrin:AP-2 complex → PCSK9:LDLR:Clathrin:AP2
Compartment: plasma membrane
LDLR that engage PCSK9 at the cell membrane are internalized via the canonical clathrin-dependent endocytic machinery (Wang et al. 2012). This complex is routed to lysosomes via a pathway that does not require ubiquitination of the cytoplasmic tail of the receptor and does not involve the proteasomal or autophagy pathways. The clathrin is required for the internalization of the LDLR-PCSK9 complex that forms on the cell surface.
Where:
  Clathrin:AP-2 complex = complex of 3xCLTA:3xCLTC, AP-2 complex
  3xCLTA:3xCLTC = complex of 3 CLTA, 3 CLTC
  AP-2 complex = complex of Adaptor protein complex 2 (AP-2) large adaptins, AP2M1, AP2B1, AP2S1
  Adaptor protein complex 2 (AP-2) large adaptins = any of AP2A1, AP2A2(1-939)
  PCSK9:LDLR:Clathrin:AP2 = complex of PCSK9:LDLR, Clathrin:AP-2 complex
PMID: 22764087
Next: step 18

Step 18. PCSK9:LDLR:Clathrin-coated vesicle transport from plasma membrane to endolysosome
Equation: PCSK9:LDLR:Clathrin:AP2 [plasma membrane] → PCSK9:LDLR:Clathrin:AP2 [endolysosome membrane]
The PCSK9:LDLR:Clathrin-coated vesicle is internalized to endosomes and, after that, to lysosomes where PCSK9 and LDLR are degraded (Wang et al. 2012).
PMID: 22764087
Next: step 19

Step 19. Degradation of PCSK9:LDLR:Clathrin-coated vesicle
Equation: PCSK9:LDLR:Clathrin:AP2 [endolysosome membrane] → Clathrin:AP2 complex [clathrin-coated endocytic vesicle membrane]
LDLR that engage PCSK9 at the cell membrane are internalized via the canonical clathrin-dependent endocytic machinery (Wang et al. 2012). This complex is routed to lysosomes via a pathway that does not require ubiquitination of the cytoplasmic tail of the receptor and does not involve the proteasomal or autophagy pathways. The clathrin is required for the internalization of the LDLR-PCSK9 complex that forms on the cell surface.
Where:
  Clathrin:AP2 complex = complex of Adaptor protein 2 complex, 3xCLTA:3xCLTC
  Adaptor protein 2 complex = complex of Adaptor protein complex 2 (AP-2) large adaptins, AP2B1, AP2M1, AP2S1
PMID: 22764087

Step 20. PCSK9 binds PCSK9 inhibitors
Equation: PCSK9 + PCSK9 inhibitors → PCSK9:PCSK9 inhibitors
Compartment: extracellular region
Low-density lipoprotein (LDL) receptors expressed on hepatocytes mediate the removal of circulating LDL-cholesterol (LDL-C) from plasma via a receptor-mediated endocytic process. High circulating levels of LDL-C contributes to hypercholesterolemia, which is a known risk factor for cardiovascular disease.
The PCSK9 gene produces proprotein convertase subtilisin/kexin type 9 (neural apoptosis-regulated convertase 1, NARC1), an important regulator of plasma cholesterol homeostasis (Seidah et al. 2003). It binds to low-density lipoprotein receptor (LDLR) family members and promotes their degradation in intracellular acidic compartments (Poirer et al. 2008). This results in lower numbers of LDLRs on the surface of hepatocytes and as a consequence, circulating plasma levels of LDL-C are elevated.
The monoclonal antibodies alirocumab and evolocumab are approved PCSK9 inhibitor drugs for the treatment of familial hypercholesterolemia and dyslipidemias (Devito et al. 2015, Page & Watts 2015) . These antibodies bind PCSK9 on its catalytic site resulting in steric inhibition of binding between PCSK9 and LDL receptors (Duff et al. 2009).
Where:
  PCSK9 inhibitors = any of Praluent (6744), Repatha (7343)
  PCSK9:PCSK9 inhibitors = complex of PCSK9, PCSK9 inhibitors
PMID: 18039658, 26455563, 33866776, 12552133, 26293511, 19196236

Members (21): 6744, 7343, AP2A1, AP2A2, AP2B1, AP2M1, AP2S1, APOB, CES3, CLTA, CLTC, LDLR, LDLRAP1, LIPA, LSR, NCEH1, NPC1, NPC2, PCSK9, SOAT1, SOAT2